Reaction: H+ + NADPH + 4-Methyl-2-oxopentanoate <-> NADP+ + D-2-Hydroxyisocaproate (SABIO-RK)
MetaNetX Reaction: MNXR120975
Rhea Reaction: 12876
MetaCyc Reaction: RXN-17525

Enterococcus faecium: With NAD(+) or NADP(+) as acceptor (EC 1.1.1), vanH (Q05709). Source: Molecular basis for vancomycin resistance in Enterococcus faecium BM4147: biosynthesis of a depsipeptide peptidoglycan precursor by vancomycin resistance proteins VanH and VanA (PMID 1931965).
  - 4-Methyl-2-oxopentanoate + NADPH + H+ => NADP+ + D-2-Hydroxyisocaproate; rate law Michaelis-Menten; recombinant; pH 5.6; kcat/Km(4-Methyl-2-oxopentanoate) 168 M^-1 s^-1, concentration(4-Methyl-2-oxopentanoate) 0.0062 to 0.08 M, Km(4-Methyl-2-oxopentanoate) 0.031 M, kcat 5.2 s^-1
Halobacterium mediterranei: (R)-2-hydroxyacid dehydrogenase (EC 1.1.1.272), ddh (Q2VEQ7). Source: A new D-2-hydroxyacid dehydrogenase with dual coenzyme-specificity from Haloferax mediterranei, sequence analysis and heterologous overexpression (PMID 17049749).
  - 4-Methyl-2-oxopentanoate + NADPH + H+ => NADP+ + D-2-Hydroxyisocaproate; rate law Michaelis-Menten; recombinant; pH 8.5, 40 °C; Vmax 2.45e-05 ± 1.833e-06 katal g^-1, concentration(NADPH) 0.00015 M, concentration(4-Methyl-2-oxopentanoate) 0.001 to 0.03 M, Km(4-Methyl-2-oxopentanoate) 0.00377 ± 0.00082 M, Vmax/Km(4-Methyl-2-oxopentanoate) 6.5 ± 1 s^-1 g^-1
  - H+ + 4-Methyl-2-oxopentanoate + NADPH => NADP+ + D-2-Hydroxyisocaproate; rate law Michaelis-Menten; recombinant; pH 8.5, 40 °C; concentration(4-Methyl-2-oxopentanoate) 0.025 M, Vmax 2.533e-05 ± 1.667e-06 katal g^-1, concentration(NADPH) 2e-05 to 0.0003 M, Vmax/Km(NADPH) 828.3 ± 130 s^-1 g^-1, Km(NADPH) 3.1e-05 ± 7e-06 M